Relations of Homo sapiens EIF3FP2 in Comparative Toxicogenomics Database, through Pathway Commons

EIF3FP2 is affected by disodium selenite [PMID 18175754].